Organism: Homo sapiens

Regulation collected from pathway and interaction resources:
1. SUFU (Suppressor of fused homolog) activates (majority of sources) or inhibits [this gene product] [SIGNOR, SignaLink3; PMID 16316410, 15367681, 23331499]
2. BTRC (F-box/WD repeat-containing protein 1A) activates [this gene product] [SignaLink3; PMID 16537363, 23331499]
3. CSNK1A1L (Casein kinase I isoform alpha-like) activates [this gene product] [SignaLink3; PMID 16537363, 23331499]
4. CUL3 (Cullin-3) activates [this gene product] [SignaLink3; PMID 16740475, 23331499]
5. GSK3B (Glycogen synthase kinase-3 beta) activates [this gene product] [SignaLink3; PMID 16537363, 23331499]
6. MTSS1 (Protein MTSS 1) activates [this gene product] [SignaLink3; PMID 15545630, 23331499]
7. PRKACA (cAMP-dependent protein kinase catalytic subunit alpha) activates (majority of sources) or inhibits [this gene product] [SIGNOR, SignaLink3; PMID 16537363, 23331499]
8. hsa-miR-3142 targets the mRNA of [this gene product] [miRTarBase; PMID 36574090]
9. Binding partners, no direction known: BCAR1 [HINT, HuRI; PMID 28808245]; CTNNB1 [DOMINO, HPRD, Lit-BM-17, SPIKE; PMID 17289029]

Intercellular roles and location: intracellular
SignaLink pathways: Hedgehog

Target: GLIS2
Identifier: Q9BZE0
Protein name: Zinc finger protein GLIS2